Organism: Mus musculus
Source: UbiBrowser, known E3 ligase substrates

Substrates (6):
- Egln1 (egl-9 family hypoxia-inducible factor 1): PMID 22199232
- Ctnnb1 (catenin beta 1): PMID 22199232
- Plce1 (phospholipase C, epsilon 1): PMID 22199232
- Egln3 (egl-9 family hypoxia-inducible factor 3): PMID 22199232
- Pml (promyelocytic leukemia): PMID 22199232
- Myb (Myb proto-oncogene, transcription factor): PMID 22199232

E3 family: RING
E3 ubiquitin ligase: Siah1a (siah E3 ubiquitin protein ligase 1A)
